cerebroside-sulfatase (EC 3.1.6.8): catalytic mechanism

Sulphatases are an evolutionarily highly conserved gene family. They hydrolyse sulphate ester bonds in a wide variety of structurally different compounds ranging from complex glucosaminoglucans and glycolipids to sulphated hydroxysteroids and amino acids. Among the sulphatase family, lysosomal arylsulphatase A (ASA) has been most extensively studied. The major physiological substrate of human ASA is a sphingolipid sulphate ester, cerebroside 3-sulphate, a major constituent of the myelin sheet. In vivo, the 3-sulphate group can be hydrolysed by ASA only if cerebroside 3-sulphate is complexed with the small activator protein saposin B solubilising the hydrophobic substrate.
Reference protein: Arylsulfatase A, ARSA (P15289) of Homo sapiens (Human)
Reaction: water (CHEBI:15377) + galactosylceramide sulfate(1-) (CHEBI:75956) => N-acyl-beta-D-galactosylsphingosine (CHEBI:18390) + sulfate (CHEBI:16189) + hydron (CHEBI:15378)

Mechanism proposal 1 (rating 3 of 3): ASA requires the post-translational oxidation of a cysteine sidechain to an aldehyde, yielding a formylglycine (3 letter code FGL). This is reduced to a gem-diol by a hydroxide ion. One of the alcohol groups, activated by magnesium, is deprotonated by glutamate and then carries out a nucleophilic attack on the substrate. The sulphate ester bond is broken, and the negatively charged leaving group abstracts a proton from a histidine residue. Deprotonation of the non-nucleophilic alcohol group of formylglycine leads to the aldehyde being re-formed and the enzyme-substrate bond being broken, restoring the enzyme to its original state.
Step 1. Asp281 deprotonates the post-translationally modified formylglycine, which attacks the sulfate of the cerebroside 3-sulfate substrate in a nucleophilic substitution, releasing the cerebroside product which is reprotonated from His229.
Step 2. His125 deprotonates the other alcohol group of the formylglycine, initiating an elimination reaction that produces the sulfate product, which is reprotonated from Asp281.
Step 3. His229 deprotonates a water molecule that attacks the carbonyl carbon of the formylglycine in a nucleophilic addition, the oxyanion is reprotonated by His125.
Chemical components: bimolecular nucleophilic addition, enzyme-substrate complex formation, intermediate terminated, overall product formed, bimolecular nucleophilic substitution, bimolecular elimination, enzyme-substrate complex cleavage, native state of enzyme regenerated, intermediate collapse, overall reactant used, intermediate formation, proton transfer
References: Crystal Structure of an Enzyme-Substrate Complex Provides Insight into the Interaction between Human Arylsulfatase A and its Substrates During Catalysis (PMID:11124905); Human sulfatases: A structural perspective to catalysis (PMID:17558559); Crystal Structure of Human Arylsulfatase A: The Aldehyde Function and the Metal Ion at the Active Site Suggest a Novel Mechanism for Sulfate Ester Hydrolysis†,‡ (PMID:9521684); Crystal structure of a covalent intermediate of endogenous human arylsulfatase A. (PMID:12888274)

Catalytic residues:
- Asn282 (Asn282 in PDB 1auk chain A, CATH 3.40.720.10): metal ligand
- Ser150 (Ser150 in PDB 1auk chain A, CATH 3.40.720.10): electrostatic stabiliser, hydrogen bond donor, increase electrophilicity
- Lys302 (Lys302 in PDB 1auk chain A, CATH 3.40.720.10): electrostatic stabiliser, hydrogen bond donor
- Asp29 (Asp29 in PDB 1auk chain A, CATH 3.40.720.10): metal ligand
- Arg73 (Arg73 in PDB 1auk chain A, CATH 3.40.720.10): electrostatic stabiliser, hydrogen bond acceptor, hydrogen bond donor
- Lys123 (Lys123 in PDB 1auk chain A, CATH 3.40.720.10): electrostatic stabiliser, hydrogen bond donor, increase electrophilicity
- His125 (His125 in PDB 1auk chain A, CATH 3.40.720.10): electrostatic stabiliser, hydrogen bond acceptor, hydrogen bond donor, proton acceptor, proton donor
- Cys69 (Gly69 in PDB 1auk chain A, CATH 3.40.720.10), ptm, Fgl: electrofuge, electrophile, electrostatic stabiliser, hydrogen bond acceptor, hydrogen bond donor, metal ligand, nucleophile, proton acceptor, proton donor, proton relay
- His229 (His229 in PDB 1auk chain A, CATH 3.40.720.10): electrostatic stabiliser, hydrogen bond acceptor, hydrogen bond donor, proton acceptor, proton donor
- Asp281 (Asp281 in PDB 1auk chain A, CATH 3.40.720.10): hydrogen bond acceptor, hydrogen bond donor, metal ligand, proton acceptor, proton donor
- Asp30 (Asp30 in PDB 1auk chain A, CATH 3.40.720.10): metal ligand
